Pathway figure: Interplay of TrkB and GR signaling pathways in the CNS
Paper: Early Life Stress Effects on Glucocorticoid—BDNF Interplay in the Hippocampus. Nikolaos P. Daskalakis, et al. Front Mol Neurosci. 2015;8:68. PMC4644789, Figure 1
Candidate Homo sapiens genes, from OCR of the figure and alias matching: CRH, BDNF, GC, SHE, CRTC2, GCGR

Caption: Interplay of TrkB and GR signaling pathways in the CNS. In the presence of BDNF, the TrkB receptor homodimerizes and initiates several signaling pathways promoting neuronal survival, growth and differentiation (Akt and MAPK). Activation of the PLCy pathway leads to CAMKII-mediated phosphorylation of the transcription factor CREB. In presence of a low amount of GC, the CREB-coactivator CRTC2 is dephosphorylated and translocates to the nucleus and binds to phospho-CREB. The phospho-CREB-CRTC2 complex binds at the CRH promoter and drives basal CRH expression in the PVN. Upon occurrence of ELS, the HPA axis signaling pathway is activated, yielding increasing GC levels. GC pass the plasma membrane and enter in to the cytosol and binds to GR, thereby inducing homodimerization (GR-GC complex). The GR-GC complex targets the BDNF promoter and drives basal BDNF production. Exceeding GC levels evoke a translocation of the CREB-coactivator CRTC2 to the cytosol and its phosphorylation, thereby inactivating CREB-dependent CRH production. Thus, the GR and TrkB pathways are calibrated and a specific balance of both GC and BDNF levels is necessary during neurodevelopment to keep homeostasis. Abbreviations: CNS, central nervous system; TrkB, tyrosine kinase receptor type 2; GR, glucocorticoid receptor; CAMKII, Calcium/Calmodulin-Dependent Protein Kinase II; CREB, cAMP Responsive Element Binding Protein; CRTC2, CREB Regulated Transcription Coactivator 2; ELS, early life stress; GC, glucocorticoids; BDNF, brain-derived neurotrophic factor; ACTH, adrenocorticotropic hormone; HPA axis, hypothalamus-pituitary-adrenal gland axis.
